Alpha-N-acetylgalactosaminidase (gene NAGA, UniProt Q90744, HMDBP13595); also called Alpha-galactosidase B

Organism: Gallus gallus
EC: 3.2.1.49
Specific function: Removes terminal alpha-N-acetylgalactosamine residues from glycolipids and glycopeptides. Required for the breakdown of glycolipids.
Domains: Melibiase_2 (PF16499), Melibiase_2_C (PF17450)

Reactions
Water + IV3GalNAca-Gb4Cer = N-Acetyl-b-D-galactosamine + Globoside (experimental data; R05966)

Associated metabolites
Hapten

Gene Ontology
Biological process: glycosylceramide catabolic process; glycoside catabolic process; oligosaccharide metabolic process
Cellular component: cytoplasm; lysosome
Molecular function: alpha-N-acetylgalactosaminidase activity; alpha-galactosidase activity

References
PMID 8241271, PMID 12005440